Reaction catalysed:
- a long-chain fatty acid + L-cysteinyl-[protein] + ATP = an S-(long-chain fatty acyl)-L-cysteinyl-[protein] + AMP + diphosphate
Rhea reactions: a long-chain fatty acid + L-cysteinyl-[protein] + ATP = an S-(long-chain fatty acyl)-L-cysteinyl-[protein] + AMP + diphosphate (RHEA:20101)
Pathways recorded on its proteins:
- Lipid metabolism; fatty acid reduction for biolumincescence (4)

Swiss-Prot proteins (4 in 4 organisms):
- Aliivibrio fischeri (Vibrio fischeri): luxE (P24272)
- Photobacterium leiognathi: luxE (P29334)
- Photorhabdus luminescens (Xenorhabdus luminescens): luxE (P19842)
- Vibrio harveyi (Beneckea harveyi): luxE (P14286)

This is EC 6.2.1.19, long-chain-fatty-acid--protein ligase.
Other names: acyl-protein synthetase
Class: Ligases (EC 6.-.-.-) > Forming carbon-sulfur bonds (EC 6.2.-.-) > Acid--thiol ligases (EC 6.2.1.-)
Comments:
- Together with a hydrolase component (EC 3.1.2.2/3.1.2.14) and a reductase component (EC 1.2.1.50), this enzyme forms a multienzyme fatty acid reductase complex that produces the long-chain aldehyde substrate of the bacterial luciferase enzyme (EC 1.14.14.3).
- The enzyme activates free long-chain fatty acids, generated by the action of the transferase component, forming a fatty acyl-AMP intermediate, followed by the transfer of the acyl group to an internal L-cysteine residue.
- It then transfers the acyl group to EC 1.2.1.50.
